Pathway figure: Predicted biosynthetic pathway of SLs
Paper: Carlactone is an endogenous biosynthetic precursor for strigolactones. Yoshiya Seto, et al. Proc Natl Acad Sci U S A. 2014 Jan 28;111(4):1640-1645. PMC3910621, F1
Candidate Homo sapiens genes, from OCR of the figure and alias matching: DAD1

Caption: Predicted biosynthetic pathway of SLs. CL is produced from all-trans-β-carotene by three enzymes, D27, CCD7, and CCD8. D27 catalyzes the isomerization reaction of all-trans-β-carotene at C-9 position. CL would be oxidized by some oxidation enzymes such as the cytochrome P450 monooxygenase MAX1 and then converted to 5DS. Red, blue, green, and orange characters indicate genes of Arabidopsis, rice, pea, and petunia, respectively. Single arrows show conversions catalyzed by a single enzyme, and double arrows denote conversions possibly catalyzed by more than two enzymes.
